Regulator: ITF complex
Type: complex
Organism: Homo sapiens
Identifier: SIGNOR-C613
Members: TTC21B, WDR19, IFT43, IFT140, IFT122, WDR35

Targets:
- ITF complex (complex) up-regulates Cilium_assembly (phenotype) (indirect). PMID 22118932